# SMARCE1
Type: protein
Organism: Homo sapiens
Identifier: Q969G3
Protein name: SWI/SNF-related matrix-associated actin-dependent regulator of chromatin subfamily E member 1

Curated causal relations that act on it:
SMARCC1 (SWI/SNF complex subunit SMARCC1) stabilizes SMARCE1 (indirect).
  Evidence (PMID 20829358; Homo sapiens): We show that the mechanism of baf155-mediated stabilization of baf57 involves blocking its ubiquitination by preventing interaction with trip12, an e3 ubiquitin ligase.